esterase (EC 3.1.1.-): catalytic mechanism

Esterase (EST), isolated from Pseudomonas putida, catalyses the hydrolysis of methyl esters. Of particular interest is the stereoselective hydrolysis of DL-beta-acetylthioisobutyrate acid (DL-MATI) to D-beta-acetylthioisobutyric acid (DAT). This is because DAT is an important intermediate in the synthesis of the medicinally important angiotensin-converting enzyme inhibitors. The mechanism of action of EST is similar to the serine protease mechanism.
Reference protein: Q3HWU8
Reaction: methyl beta-(acetylthio)isobutyrate (CHEBI:137432) + water (CHEBI:15377) => (R)-3-(acetylthio)isobutyric acid (CHEBI:137433) + methanol (CHEBI:17790)

Catalytic residues:
- His256 (His256 in PDB 1zoi chain A, CATH 3.40.50.1820): proton acceptor, proton donor
- Thr98 (Thr98 in PDB 1zoi chain A, CATH 3.40.50.1820), main-N: electrostatic stabiliser
- Ser97 (Ser97 in PDB 1zoi chain A, CATH 3.40.50.1820): nucleofuge, nucleophile, proton acceptor, proton donor
- Ala122 (Ala122 in PDB 1zoi chain A, CATH 3.40.50.1820), main-C: electrostatic stabiliser
- Trp31 (Trp31 in PDB 1zoi chain A, CATH 3.40.50.1820), main-N: electrostatic stabiliser
- Asp227 (Asp227 in PDB 1zoi chain A, CATH 3.40.50.1820): electrostatic stabiliser

Mechanism proposal 1 (rating 3 of 3): His256 deprotonates Ser97 and is stabilised by Asp227. Ser97 is then involved in nucleophilic attack on the carbonyl carbon of D-MALTI. The resulting tetrahedral oxyanion is stabilised by hydrogen bonds to the backbone amines of Trp31 and Thr98, which together form the oxyanion hole. The intermediate collapses to eliminate methoxide, which is protonated by His256. His256 then deprotonates water and is again stabilised by Asp227. The resulting hydroxide is involved in nucleophilic attack on the carbonyl carbon of the acylenzyme intermediate. The tetrahedral intermediate is stabilised by the oxyanion hole and then collapses to eliminate Ser97, which is protonated by His256, and to form DAT.
Step 1. His256 deprotonates Ser97 which activates it to nucleophilically attack the carbonyl carbon.
Step 2. The intermediate collapses to eliminate methoxide, which is protonated by His256.
Step 3. His256 abstracts a proton from a water which then attacks the carbonyl carbon of the acylenzyme intermediate.
Step 4. The tetrahedral intermediate is stabilised by the oxyanion hole and then collapses to eliminate Ser97, which is protonated by His256.
Chemical components: bimolecular nucleophilic addition, enzyme-substrate complex formation, overall product formed, native state of enzyme regenerated, enzyme-substrate complex cleavage, unimolecular elimination by the conjugate base, intermediate collapse, overall reactant used, intermediate formation, proton transfer
References: Serine Protease Mechanism and Specificity (PMID:12475199); Stereoselective Esterase from Pseudomonas putida IFO12996 Reveals / Hydrolase Folds for D- -Acetylthioisobutyric Acid Synthesis (PMID:16321951); Of barn owls and bankers: a lush variety of α/β hydrolases (PMID:10404588); (His)Cε-H···O=C< Hydrogen Bond in the Active Sites of Serine Hydrolases (PMID:8051710)
